Caption: Schematic representation of molecular regulatory network of kaempferol, quercetin and anthocyanin biosynthesis in flavonoid pathway in rice. Enzymes involved in each step: CHS chalcone synthase, CHI chalcone isomerase, F3H flavanone 3-hydroxylase, FLS flavonol synthase, DFR dihydroflavonol reductase, ANS anthocyanidin synthase.
Paper: Overexpression of OsF3H modulates WBPH stress by alteration of phenylpropanoid pathway at a transcriptomic and metabolomic level in Oryza sativa. Rahmatullah Jan, et al. Sci Rep. 2020;10:14685. PMC7477192, F7
Pathway figure: Molecular regulatory network of kaempferol, quercetin and anthocyanin biosynthesis in flavonoid pathway in rice
